Reaction: H2O + L-Gulono-1,4-lactone <-> L-Gulonate (SABIO-RK)

Rattus norvegicus: gluconolactonase (EC 3.1.1.17). Source: Purification and comparison of sex-dependent and sex-independent gulonolactonase of rats (PMID 4198064).
  - L-Gulono-1,4-lactone + H2O => L-Gulonate; tissue kidney; cofactor Mn2+; rate law Michaelis-Menten; pH 6.8, 28 °C; Km(L-Gulono-1,4-lactone) 0.011 M, concentration(Mn2+) 0.0167 M
  - H2O + L-Gulono-1,4-lactone => L-Gulonate; tissue liver; cofactor Mn2+; rate law Michaelis-Menten; pH 6.8, 28 °C; concentration(Mn2+) 0.0167 M, Km(L-Gulono-1,4-lactone) 0.0111 M, Vmax 0.00014 mol s^-1 g^-1